Organism: Alternaria brassicicola MUCL 202097
Core enzymes: HR-PKS

Genes, in cluster order
- DEP1 (ACZ57550.1; 369 aa, -): epoxide hydrolase DEP1
- DEP2 (ACZ57545.1; 528 aa, +): FAD-dependent monooxygenase DEP2
- DEP3 (ACZ57546.1; 564 aa, -): major facilitator superfamily transporter DEP3
- DEP4 (ACZ57547.1; 581 aa, -): FAD-dependent monooxygenase DEP4
- DEP5 (ACZ57548.1; 2376 aa, +): polyketide synthase DEP5
- DEP6 (ACZ57549.1; 646 aa, -): transcription factor DEP6

References: PMID 19737099, doi:10.1094/MPMI-22-10-1258

The cluster makes depudecin (FunBGCs FBGC00066).